Organism: Diaporthe amygdali CAA958
Core enzymes: chimeric TS, PT (DMATS)

Genes, in cluster order
- PaP450-5 (J7T55_008511; XP_052997786.1; 519 aa, -): cytochrome P450 monooxygenase PaP450-5
- PaAT-1 (J7T55_008512; XP_052997787.1; 490 aa, +): acetyltransferase PaAT-1
- PaPT (J7T55_008513; XP_052997788.1; 450 aa, -): DMATS-type prenyltransferase PaPT
- PaP450-4 (J7T55_008514; XP_052997789.1; 518 aa, +): cytochrome P450 monooxygenase PaP450-4
- PaAT-2 (J7T55_008515; XP_052997790.1; 497 aa, -): acetyltransferase PaAT-2
- PaMT (J7T55_008516; XP_052997791.1; 427 aa, +): methyltransferase PaMT
- PaP450-3 (J7T55_008517; XP_052997792.1; 511 aa, -): cytochrome P450 monooxygenase PaP450-3
- PaGT (J7T55_008518; XP_052997793.1; 406 aa, -): glycosyltransferase PaGT
- PaP450-2 (J7T55_008518; XP_052997793.1; 524 aa, -): cytochrome P450 monooxygenase PaP450-2
- PaFS (J7T55_008519; XP_052997794.1; 719 aa, +): terpene synthase PaFS
- fc-dox (J7T55_008520; XP_052997795.1; 399 aa, +): 2OG-Fe(II)-dependent dioxygenase Fc-dox
- PaP450-1 (J7T55_008521; XP_052997796.1; 511 aa, -): cytochrome P450 monooxygenase PaP450-1
- PaSDR (J7T55_008522; XP_052997797.1; 334 aa, +): short-chain dehydrogenase/reductase PaSDR

References: PMID 36012791, doi:10.3390/jof8080804

The cluster makes fusicoccin A (FunBGCs FBGC00414).